Reaction class: C2x-C4a:N2y+*-*+O4a:C1y-C1c; N2y-N1x:C2x-*:C1x+C1y-C1x+C1y
KEGG reaction class RC01649 (atom-type changes at the reaction centre, the different atoms and the matched atoms)

## Substrate-product pairs
Dialdehyde / 4,21-Dehydrocorynantheine aldehyde

## Reactions
Dialdehyde + H+ <=> 4,21-Dehydrocorynantheine aldehyde + H2O (R05845)

## Pathways
Indole alkaloid biosynthesis (rn00901)
Biosynthesis of secondary metabolites (rn01110)
